Pathway figure: Oncogenic Transcription Factors: Cornerstones of Inflammation-Linked Pancreatic Carcinogenesis
Paper: Oncogenic Transcription Factors: Cornerstones of Inflammation-Linked Pancreatic Carcinogenesis. Sandra Baumgart, et al. Gut. ;62(2):310-316. PMC3539739, F1
Automatic matches of the figure's words to Homo sapiens gene names (unchecked): TNF, SMO, EGF, EGFR, SUFU, STAT3, CCND1, CCND3, CDK6, CDK4, ICAM1, CXCR4, VCAM1, HGF, XIAP, SHH, VMP1

Caption: Inflammation induces binding of cytokines and inflammatory ligands to their receptors, which in turn activate the corresponding transcription factor signaling pathways. Binding of HH to the transmembrane protein PTC reverses the inhibitory effect on SMO, which again releases GLI transcription factors from their inhibitory complex and finally initiates nuclear translocation. The activation of the pathway can be blocked by inhibitors of SMO such as cyclopamine and its derivatives currently in clinical studies, GDC-0449 and IPI-926. Interactions with the NF-κB signaling pathway are illustrated by the dashed arrowhead which indicates activation of the HH pathway mainly through the regulation of the expression of its ligand SHH. Binding of EGF or IL-6 activates IKKβ kinase which stimulates degradation of IκBα. Subsequently, NF-κB proteins are released to the nucleus, where they mediate gene transcription alone or in cooperation with STAT proteins. Curcumin, Quercetin, Isoflavone and proteasome or GSK-3 inhibitors interfere with NF-κB signaling mainly through inhibition of NF-κB activation. Thereby, p-STAT3 binding to p-p65 induces histone acetyl transcerase p300 and retains active p65 in the nucleus. Synthetic terpenoids can either block isolated NF-κB and STAT3 activation, or inhibit the interaction of both pathways. A putative binding of p50 to STAT3 is shown by the dashed circle. The STAT3 signaling pathway can as well be activated by the aforementioned inflammatory stimuli. Upon binding of the ligands to the transmembrane receptors (receptor-bound) kinases, such as JAKs, SRC or ABL, are activated and in turn phosphorylate STAT3 proteins. EGFR inhibitor erlotinib as well as tyrosine kinase inhibitors AZD0530 and dasatinib have shown to efficiently block STAT3 activation. The subsequent dimerization leads to nuclear translocation and target gene transcription, partially by interaction with NFAT transcription factors. The interaction on target promoters is not dependent on STAT and NFAT phosphorylation, illustrated by dashed circles. The canonical NFAT signaling pathway is activated by intracellular Ca2+ rises leading to activation of the phosphatase Calcineurin and dephosphorylation of NFAT proteins which shuttle to the nucleus and bind to their target promoters. Calcineurin inhibitors CsA and FK506 block NFAT dephosphorylation and nuclear translocation. NFAT phosphorylation does not exclude nuclear localization and binding to partner proteins, shown by dashed white circles. The dashed arrow indicates a possible interaction with p65, which has been demonstrated for other non-pancreatic tissues. GSK-3 inhibitors successfully disrupt NFAT binding to partner proteins such as STAT3 as well as NFAT transcriptional activity in the nucleus. Finally, the network of inflammatory transcription factors regulate numerous target genes mediating inflammation, growth, invasion, angiogenesis and metastasis, thereby contributing to pancreatic carcinogenesis. PTC, indicates Patched; SMO, Smoothened; HH, Hedgehog; Sufu, SHH, Sonic HH; Suppressor of Fused; EGF(R), epidermal growth factor receptor; IL-6(R), interleukin-6 (receptor); IKKβ, IκB kinase β; IκBα, inhibitor of NF-κB α; GSK-3, Glycogen synthase kinase-3; STAT3, signal transducer and activator of transcription 3; JAK, janus kinase; TNF(R), tumor necrosis factor (receptor); TGF(R), transforming growth factor (receptor); NFAT, nuclear factor of activated T-cells; CsA, Cyclosporine A; COX-2, cyclooxygenase-2; 5-LOX, 5-lipooxygenase; Bcl-2/xL, B cell lymphoma 2/xL; Mcl-1, myeloid cell leukemia sequence 1; cIAP 1/2, cellular inhibitor of apoptosis; XIAP, X-linked inhibitor of apoptosis protein; cFLIP, Cellular FLICE (FADD-like IL-1beta-converting enzyme)-inhibitory protein; CDK 4/6, cyclin-dependent kinase 4/6; MMP-9, matrix-metaloproteinase-9; ICAM-1, inter-Cellular Adhesion Molecule 1;VCAM-1, vascular cell adhesion molecule 1; VEGF, vascular endothelial growth factor; bFGF, basic fibroblast growth factor; HGF, hepatocyte growth factor; VMP1, Vacuole Membrane Protein 1; PDGF, platelet-derived growth factor; CXCR4, CXC-motif chemokine receptor 4.
